MNXR155978: reaction in the MetaNetX namespace

Reaction: Dodecanoyl-[acp] + 5 CO2 + 10 NADP(+) + 5 acyl carrier protein = Acetyl-[pcp] + 5 carboxyacetyl-[acyl-carrier protein] + 10 NADPH
Not balanced or not checked.
Compounds:
- Dodecanoyl-[acp] (MNXM1092908; biggM:dodecacp)
- CO2 (MNXM13; chebi:16526), CO2, charge 0, SMILES O=C=O
- NADP(+) (MNXM5; chebi:58349), C21H25N7O17P3, charge -3, SMILES NC(=O)C1=CC=C[N+]([C@@H]2O[C@H](COP(=O)([O-])OP(=O)([O-])OC[C@H]3O[C@@H](N4C=NC5=C4N=CN=C5N)[C@H](OP(=O)([O-])[O-])[C@@H]3O)[C@@H](O)[C@H]2O)=C1
- acyl carrier protein (named as in the source reaction)
- Acetyl-[pcp] (MNXM727672; chebi:2410), C2H3OS*, charge 0, SMILES [*]SC(C)=O
- carboxyacetyl-[acyl-carrier protein] (MNXM731937; chebi:17330), C3H3O3S*, charge 0, SMILES [*]SC(=O)CC(=O)O
- NADPH (MNXM738702; chebi:57783), C21H26N7O17P3, charge -4, SMILES NC(=O)C1=CN([C@@H]2O[C@H](COP(=O)([O-])OP(=O)([O-])OC[C@H]3O[C@@H](N4C=NC5=C4N=CN=C5N)[C@H](OP(=O)([O-])[O-])[C@@H]3O)[C@@H](O)[C@H]2O)C=CC1

The same reaction in each source database:
- BiGG DODECACP: 5 Acyl carrier protein + 5 CO2 CO2 + 10 Nicotinamide adenine dinucleotide phosphate + Dodecanoyl-[acp] = Acetyl-ACP + 5 Malonyl-[acyl-carrier protein] + 10 Nicotinamide adenine dinucleotide phosphate - reduced
